MNXR178915: TRANS-RXNAVI-26524.ce.brachyexp.CPD0-1280_CPD0-1280

Reaction: PMF [side 1] + tetraacyldisaccharide 4-phosphate [side 1] = PMF [side 2] + tetraacyldisaccharide 4-phosphate [side 2]
Mass and charge balanced. Transport between compartments.
Compounds:
- PMF (MNXM01; mnx:PMF), H, charge 1, SMILES [H+]
- tetraacyldisaccharide 4-phosphate (MNXM83739; metacycM:CPD0-1280), C68H127N2O20P, charge -2, SMILES CCCCCCCCCCC[C@@H](O)CC(=O)N[C@@H]1[C@@H](OC(=O)C[C@H](O)CCCCCCCCCCC)[C@H](O)[C@@H](CO[C@@H]2O[C@H](CO)C(OP(=O)([O-])[O-])[C@H](OC(=O)C[C@H](O)CCCCCCCCCCC)[C@H]2NC(=O)C[C@H](O)CCCCCCCCCCC)O[C@@H]1O

The same reaction in each source database:
- ModelSEED rxn29629 (TRANS-RXNAVI-26524.ce.brachyexp.CPD0-1280_CPD0-1280): H+ [outside] + tetraacyldisaccharide-4-phosphate [outside] = H+ [inside] + tetraacyldisaccharide-4-phosphate [inside]
